# 2-hydroxy-5-methyl-cis,cis-muconic semialdehyde formylhydrolase
KEGG reaction R05296

## Equation
2-Hydroxy-5-methyl-cis,cis-muconic semialdehyde + H2O <=> Formate + (4E)-2-Oxohexenoic acid

## Compounds
H2O (C00001, H2O)
Formate (C00058, CH2O2)
2-Hydroxy-5-methyl-cis,cis-muconic semialdehyde (C06760, C7H8O4)
(4E)-2-Oxohexenoic acid (C06761, C6H8O3)

## Substrate-product pairs
Formate / 2-Hydroxy-5-methyl-cis,cis-muconic semialdehyde (RC00272)
2-Hydroxy-5-methyl-cis,cis-muconic semialdehyde / (4E)-2-Oxohexenoic acid (RC01319)

## Enzymes
2-hydroxymuconate-6-semialdehyde hydrolase (EC 3.7.1.9)

## Comment
Jounal of bacteriology Vol.177 No5 1196-1201
XylF
